3 ATP = 2',3',3'-c-tri-AMP + 3 diphosphate
Rhea reaction RHEA:65488

Left side:
- 3 x ATP [ATP(4−)]: CHEBI:30616; formula C10H12N5O13P3, charge -4; SMILES Nc1ncnc2c1ncn2[C@@H]1O[C@H](COP(=O)([O-])OP(=O)([O-])OP(=O)([O-])[O-])[C@@H](O)[C@H]1O
Right side:
- 2',3',3'-c-tri-AMP [cyclic A(2'-5')pA(3'-5')pA(3'-5')p(3−)]: CHEBI:156512; formula C30H33N15O18P3, charge -3; SMILES Nc1ncnc2c1ncn2[C@@H]1O[C@@H]2COP(=O)([O-])O[C@@H]3[C@H](O)[C@@H](COP(=O)([O-])O[C@H]4[C@@H](O)[C@H](n5cnc6c(N)ncnc65)O[C@@H]4COP(=O)([O-])O[C@H]2[C@H]1O)O[C@H]3n1cnc2c(N)ncnc21
- 3 x diphosphate [diphosphate(3−)]: CHEBI:33019; formula HO7P2, charge -3; SMILES O=P([O-])([O-])OP(=O)([O-])O
Reaction SMILES (left to right): NC1=NC=NC2=C1N=CN2[C@@H]1O[C@H](COP(=O)([O-])OP(=O)([O-])OP(=O)([O-])[O-])[C@@H](O)[C@H]1O.NC1=NC=NC2=C1N=CN2[C@@H]1O[C@H](COP(=O)([O-])OP(=O)([O-])OP(=O)([O-])[O-])[C@@H](O)[C@H]1O.NC1=NC=NC2=C1N=CN2[C@@H]1O[C@H](COP(=O)([O-])OP(=O)([O-])OP(=O)([O-])[O-])[C@@H](O)[C@H]1O>>NC1=NC=NC2=C1N=CN2[C@@H]1O[C@@H]2COP(=O)([O-])O[C@@H]3[C@H](O)[C@@H](COP(=O)([O-])O[C@H]4[C@@H](O)[C@H](N5C=NC6=C5N=CN=C6N)O[C@@H]4COP(=O)([O-])O[C@H]2[C@H]1O)O[C@H]3N1C=NC2=C1N=CN=C2N.O=P([O-])([O-])OP(=O)([O-])O.O=P([O-])([O-])OP(=O)([O-])O.O=P([O-])([O-])OP(=O)([O-])O
Status: approved, chemically balanced.

Enzymes curated in Swiss-Prot (1 proteins, 1 organisms):
- Acinetobacter sp. (strain ATCC 27244 / 9458): cdnD01, Cyclic AMP-AMP-AMP synthase (C0VHD2; physiological direction left-to-right; experimental; PMID:32544385)

Literature: PMID:32544385
